# Batefenterol (USAN)
KEGG drug D10545

## Properties
* Formula: C40H42ClN5O7
* Exact mass: 739.2773
* Mol weight: 740.2438

## Efficacy
* Bronchodilator, beta2-Adrenergic receptor agonist, Muscarinic acetylcholine receptor antagonist

## Targets
* CHRM
* ADRB2

## Pathways of the targets
* Calcium signaling pathway (hsa04020)
* cAMP signaling pathway (hsa04024)
* Neuroactive ligand-receptor interaction (hsa04080)

## Classification
* Target-based classification of drugs > G Protein-coupled receptors > Rhodopsin family > Acetylcholine (muscarinic) > CHRM
* Target-based classification of drugs > G Protein-coupled receptors > Rhodopsin family > Adrenaline > ADRB2

## Comment
* Treatment of chronic obstructive pulmonary disease (COPD)
* Chemical structure group: DG01627

## Cross-references
* CAS: 743461-65-6
* PubChem: 254741507
